Text mining of the figure suggests these Homo sapiens genes: BHMT, HLA-DRB1, CBS, MTHFR

Caption: After passage through intestine to the liver, dietary folate is metabolized to dihydrofolate (DHF) and then tetrahydrofolate (THF), which is substrate for production of 5,10-methylene tetrahydrofolate (5,10-MTHF). This compound then interacts either with thymidine synthetase (TS) for regulation of nucleotide metabolism in DNA synthesis, or with methyltetrahydrofolate reductase (MHFR), for production of 5-methyltetrahydrofolate (5-MTHF), which is the initial methyl donor for methionine metabolism. Homocysteine and 5-MTHF are substrates for vitamin B12 dependent methionine synthase (MS) for production of methionine and THF. In the transmethylation cycle, methionine is substrate for methionine adenosyl transferase (MAT) to produce S-adenosylmethionine (SAM), which is the principal methyl donor for all histone and DNA methyltransferases (MTsS-adenosylhomocysteine (SAH) is the both product and inhibitor of all MT reactions, and is subsequently metabolized to homocysteine by the bidirectional enzyme SAH hydrolase (SAHH). Through the transsulfuration pathway, homocysteine is metabolized by vitamin B6 regulated pathways, cystathionine beta synthase (CβS) and cystathionase to cysteine and subsequently to the antioxidant glutathione (GSH). In addition to its role as principal methyl donor, SAM regulates both folate metabolism as an inhibitor of MTHFR and transsulfuration of homocysteine as a facilitator of CβS.
Paper: Folate, Alcohol, and Liver Disease. Valentina Medici, et al. Mol Nutr Food Res. ;57(4):596-606. PMC3736728, Figure 2
Pathway figure: Folate, Alcohol, and Liver Disease
